MLK4 activates the JNK pathway leading to increased expression and stabilization of cell cycle inhibitors p21 and p15 to suppress cellular proliferation
Orange is the new black: Kinases are the new master regulators of tumor suppression. Elvira An, et al. IUBMB Life. 2019 Jun;71(6):738-748. PMC6563145, F3

MLK4 activates the JNK pathway leading to increased expression and stabilization of cell cycle inhibitors p21 and p15 to suppress cellular proliferation. LOF mutations in MLK4, similar to DAPK3, act in a dominant negative manner to suppress activation of WT MLK4. This results in inactivation of the JNK signaling cascade and decreased abundance of p21 and p15 and consequently increased cell proliferation.

Text mining of the figure suggests these Homo sapiens genes: MAP3K21, MAP2K4, MAP2K7, MAPK8, MAPK10, MAPK9, JUN, CDKN1A, TCEAL1, NSG1, H3P16, CDKN2B, MRPL28, SUB1, NXT1, H3P9
